# 3-oxochol-4,22-dien-24-oyl-CoA hydratase (R-form)
KEGG ortholog K28233
Symbol: echA19
EC: 4.2.1.-
